Grin2a-Lrp8 complex
Mus musculus, CORUM

Functions: synaptic transmission
Purification: coimmunoprecipitation
Reference: PMID 16102539

Subunits (2):
- Lrp8 (low density lipoprotein receptor-related protein 8, apolipoprotein e receptor): Low-density lipoprotein receptor-related protein 8
- Grin2a (glutamate receptor, ionotropic, NMDA2A (epsilon 1)): Glutamate receptor ionotropic, NMDA 2A
